Target: ZMYND19
Organism: Homo sapiens
Identifier: Q96E35
Protein name: Zinc finger MYND domain-containing protein 19

Regulation collected from pathway and interaction resources:
1. Binding partners, no direction known: ENOX1 [HuRI, IntAct; PMID 25416956, 32296183]; HACL1 [HPRD, HuRI, IntAct, SPIKE; PMID 16189514, 25416956, 32296183, 17145710]; KCTD13 [HPRD, HuRI, IntAct, SPIKE; PMID 16189514, 25416956, 32296183]; KCTD21 [HuRI, IntAct; PMID 32296183]; NAB2 [HuRI, IntAct; PMID 21516116, 25416956, 32296183]; PNMA5 [HuRI, IntAct; PMID 25416956, 32296183]; SAXO1 [HuRI, IntAct; PMID 25416956, 32296183]; TBRG1 [HINT, HuRI, IntAct; PMID 33961781, 32296183]; TNFAIP1 [HuRI, IntAct; PMID 32296183]; TNNT1 [HPRD, SPIKE; PMID 16189514]; TOX4 [HuRI, IntAct; PMID 25416956, 32296183]

Intercellular roles and location: intracellular, plasma membrane